MNXR146064: Phosphatidylinositol 3-kinase

Reaction: ATP (MNXM3) + 1-phosphatidyl-1D-myo-inositol(1-) (MNXM730338) = ADP (MNXM40333) + 1-phosphatidyl-1D-myo-inositol 3-phosphate(3-) (MNXM726047)
Not balanced or not checked.
EC numbers: 2.7.1.137 (phosphatidylinositol 3-kinase); 2.7.1.154 (phosphatidylinositol-4-phosphate 3-kinase)

The same reaction in each source database:
- BiGG PIK3_cho (Phosphatidylinositol 3-kinase): ADP C10H12N5O10P2 + H+ + 1-phosphatidyl-1D-myo-inositol 3-phosphate(3-) = ATP C10H12N5O13P3 + 1-phosphatidyl-1D-myo-inositol(1-)
- BiGG PIK3n_cho (Phosphatidylinositol 3-kinase, nuclear): ADP C10H12N5O10P2 + H+ + 1-phosphatidyl-1D-myo-inositol 3-phosphate(3-) = ATP C10H12N5O13P3 + 1-phosphatidyl-1D-myo-inositol(1-)
